trefoil factors initiate mucosal healing
Signed pathway graph from BioCarta. Organism: Homo sapiens.
Genes (22): AKT1, BAD, CASP3, CASP6, CASP7, CTNNB1, CYCS, ERBB2, GH1, GHR, GRB2, HRAS, MAP2K1, MAP2K2, MAPK1, MAPK3, MUC2, PDPK1, RAF1, RELA, RHOA, RPS6KA1

RELA/p50 activates or gives rise to (+) RELA/p50
RELA/p50 activates transcription of (+) MUC2; TFFs
RELA/p50 promotes (+) degradation (process)
TFFs activates or gives rise to (+) TFFs
TFFs suppresses (-) cell-cell adhesion (process)
GTP activates or gives rise to (+) HRAS; GDP
HRAS activates or gives rise to (+) RAF1; HRAS; GDP
RAF1 activates or gives rise to (+) MAP2K1
I-kappa-B-alpha/RELA/p50/ubiquitin promotes (+) protein ubiquitination (process); degradation (process)
CASP3 activates or gives rise to (+) CASP3 0-0
CASP6 activates or gives rise to (+) CASP6 0-0
CASP7 activates or gives rise to (+) CASP7 0-0
TFFs/ErbB1/ERBB2 is a complex of TFFs, ErbB1/ERBB2
TFFs/ErbB1/ERBB2 activates or gives rise to (+) SHC/GRB2/SOS-1; CTNNB1
SHC/GRB2/SOS-1 activates or gives rise to (+) GDP
GH/GH R is a complex of TFFs, GHR, GH1
GH/GH R activates or gives rise to (+) PI3K
PI3K activates or gives rise to (+) PIP3
PIP2 activates or gives rise to (+) PIP3
PIP3 activates or gives rise to (+) PDPK1
PDPK1 activates or gives rise to (+) AKT1
AKT1 activates or gives rise to (+) BAD
BAD activates or gives rise to (+) CYCS
CYCS activates or gives rise to (+) APAF-1/Caspase 9
APAF-1/Caspase 9 activates or gives rise to (+) CASP7 0-0; CASP3 0-0; CASP6 0-0
CASP6 0-0 promotes (+) apoptosis (process)
CASP3 0-0 promotes (+) apoptosis (process)
CASP7 0-0 promotes (+) apoptosis (process)
p50/RELA/I-kappa-B-alpha promotes (+) protein ubiquitination (process)
MAPK1 activates or gives rise to (+) RHOA; RPS6KA1; MAPK1; MAPK3
MAP2K1 activates or gives rise to (+) MAPK3; MAP2K2
MAP2K2 activates or gives rise to (+) MAPK3; MAP2K2; MAP2K1
MAPK3 activates or gives rise to (+) RHOA; MAPK3; RPS6KA1; MAPK1
RPS6KA1 activates or gives rise to (+) IKKs
IKKs promotes (+) protein ubiquitination (process)
RHOA activates or gives rise to (+) MAPK3